Automatic matches of the figure's words to Homo sapiens gene names (unchecked): NODAL, CDH5, NOTCH4, SRC, CD44, SMAD2, SMAD3, EPHA2, TWIST1, SOX2, MMP14, TF

Caption: Schematic model of signaling pathways implicated in tumor cell vascular mimicry (VM). Only signaling molecules which have been specifically modulated using antisense oligonucletides, small inhibitory RNAs, blocking antibodies, small molecule inhibitors, or transient transfections are depicted -- demonstrating their ability to directly affect VM, and are categorized as vascular (red), embryonic/stem cell (green), tumor microenvironment (purple), and hypoxia signaling pathways (blue). Molecules shaded with two different colors demonstrate overlap between major VM signaling pathways. Involvement of Gal3 and IL-8 in VM has been previously reviewed (Mourand-Zeidan et al., 2008). Question marks indicate the potential involvement of a protein and/or downstream effector protein or proteins in modulating VM in aggressive cancer cells, for which the underlying signaling pathway or pathways are not yet clearly defined. (Redrawn and modified from .)
Paper: Tumor cell vascular mimicry: Novel targeting opportunity in melanoma. Mary J.C. Hendrix, et al. Pharmacol Ther. ;159:83-92. PMC4779708, F1
Pathway figure: Schematic model of signaling pathways implicated in tumor cell vascular mimicry (VM)
